PPP6R1: pathway-derived functional interactions
Reactome functional interaction network. Organism: Homo sapiens.

- PPP6R1 acts on [catalysis] SEC24A, SEC24B, SEC24C, SEC24D.
- PPP6R1 is functionally linked, without direction, to [same complex] ANKRD28, PPP6C.